MNXR199603: reaction in the MetaNetX namespace

Reaction: S-adenosyl-L-homocysteine + PDGT-0 + H(+) = S-adenosyl-L-methionine + BDGT-0
Mass and charge balanced.
Compounds:
- S-adenosyl-L-homocysteine (MNXM1102167; chebi:57856), C14H20N6O5S, charge 0, SMILES NC1=NC=NC2=C1N=CN2[C@@H]1O[C@H](CSCC[C@H]([NH3+])C(=O)[O-])[C@@H](O)[C@H]1O
- PDGT-0 (MNXM1559620; metacycM:CPD-25328), C88H176O6, charge 0, SMILES CCC1OCCC(C)CCCC(C)CCCC(C)CCCC(C)CCC(C)CCCC(C)CCCC(C)CCCC(C)CCOC(CO)COCCC(C)CCCC(C)CCCC(C)CCCC(C)CCC(C)CCCC(C)CCCC(C)CCCC(C)CCOC1CO
- H(+) (MNXM1; mnx:PROTON), H, charge 1, SMILES [H+]
- S-adenosyl-L-methionine (MNXM1363767; chebi:59789), C15H23N6O5S, charge 1, SMILES C[S+](CC[C@H]([NH3+])C(=O)[O-])C[C@H]1O[C@@H](N2C=NC3=C2N=CN=C3N)[C@H](O)[C@@H]1O
- BDGT-0 (MNXM1559619; metacycM:CPD-25327), C87H174O6, charge 0, SMILES CC1CCCC(C)CCCC(C)CCC(C)CCCC(C)CCCC(C)CCCC(C)CCOC(CO)C(C)OCCC(C)CCCC(C)CCCC(C)CCCC(C)CCC(C)CCCC(C)CCCC(C)CCCC(C)CCOC(CO)COCCC(C)CCC1
EC numbers: 2.1.1

The same reaction in each source database:
- MetaCyc RXN-22868: S-adenosyl-L-methionine + BDGT-0 => S-adenosyl-L-homocysteine + PDGT-0 + H+
